poaeamide B biosynthetic gene cluster from Pseudomonas synxantha (MIBiG BGC0001347)

Organism: Pseudomonas synxantha (NCBI taxon 47883)
Biosynthetic class: NRPS, Type I
Locus: KU936045.1. Evidence linking the locus to the compound: Gene expression correlated with compound production
Annotation: completeness partial, quality questionable, entry retired (Entry is split over multiple genomic loci).

Pseudomonas synxantha strain CR32 (poaeamide B producer)\nNCBI accession: KU936045 and KU936046\nhttp://www.ncbi.nlm.nih.gov/nuccore/KU936045\nhttp://www.ncbi.nlm.nih.gov/nuccore/KU936046

Compounds
- poaeamide B: C61H108N10O17, 1252.7894 Da; SMILES CCCCCCCC(CC(NC(CC(C)C)C(NC(CCC(O)=O)C(NC(C(NC(C(CC)C)C(NC(CC(C)C)C(NC(CO)C(NC(CC(C)C)C(NC(CC(C)C)C(NC(CO)C(NC1C(C)CC)=O)=O)=O)=O)=O)=O)=O)C(C)OC1=O)=O)=O)=O)O; structure evidence: NMR; Mass spectrometry

Assembly line
Module 1 on ANQ43347.1, ANQ43348.1 (NRPS type1): condensation (Starter) - adenylation selecting leucine [Sequence-based prediction]. inactive
Module 2 on ANQ43347.1, ANQ43348.1 (NRPS type1): condensation (Dual) - adenylation selecting glutamic acid [Sequence-based prediction]. inactive
Module 3 on ANQ43348.1 (NRPS type1): condensation (Dual) - adenylation selecting leucine [Sequence-based prediction]. inactive
Module 4 on ANQ43348.1 (NRPS type1): condensation (Dual) - adenylation selecting serine [Sequence-based prediction]. inactive
Module 5 on ANQ43349.1 (NRPS type1): condensation (Dual) - adenylation selecting leucine [Sequence-based prediction]. inactive
Module 6 on ANQ43349.1 (NRPS type1): condensation (LCL) - adenylation selecting leucine [Sequence-based prediction]. inactive
Module 7 on ANQ43349.1 (NRPS type1): condensation (LCL) - adenylation selecting serine [Sequence-based prediction]. inactive
Module 8 on ANQ43349.1 (NRPS type1): condensation (Dual) - adenylation selecting isoleucine [Structure-based inference]. inactive

Annotated genes
- ANQ43346.1: LuxR transcriptional regulator
- ANQ43347.1: non-ribosomal peptide synthetase. role: scaffold biosynthesis (shown by other in vivo study)